ICI 118551
Mus musculus, Comparative Toxicogenomics Database, MeSH C026777

ICI 118551 results in increased expression of protein:
- Gnas, Grk2 (PMID 10455254)

ICI 118551 results in decreased expression of mRNA:
- Ppargc1a (PMID 17446185)

Interactions in context:
- ICI 118551 inhibits the reaction [ADRB2 results in decreased susceptibility to Histamine] (PMID 12198331)
- ICI 118551 inhibits the reaction [[BRL 37344 binds to and results in increased activity of ADRB2 protein] which results in increased uptake of Glucose] (PMID 18552870)
- ICI 118551 inhibits the reaction [[Clenbuterol binds to and results in increased activity of ADRB2 protein] which results in decreased uptake of Glucose] (PMID 18552870)
- ICI 118551 inhibits the reaction [Isoproterenol results in increased activity of ADRB2 protein] (PMID 18820136)
- ICI 118551 inhibits the reaction [Isoproterenol promotes the reaction [Dexamethasone results in increased expression of AGT protein]] (PMID 7843740)
- ICI 118551 inhibits the reaction [Isoproterenol results in increased expression of IL18 mRNA] (PMID 15178407)
- ICI 118551 inhibits the reaction [Isoproterenol results in increased expression of IL18 protein] (PMID 15178407)

Effects on cell and tissue processes:
- ICI 118551 inhibits the reaction [Albuterol affects myotube differentiation], in Muscle Cells, Cell Line (PMID 36822333)
- ICI 118551 inhibits the reaction [Formoterol Fumarate affects myotube differentiation], in Muscle Cells, Cell Line (PMID 36822333)
